AP1G1 (adaptor-related protein complex 1, gamma 1 subunit)
Signalling relations curated in SPIKE. Organism: Homo sapiens.

- Interacts with: PACS1 [PMID 16977309]; AP1M2 (IP) [PMID 16189514]; AP1S1 (IP) [PMID 16189514]; RABGEF1 (Y2H) [PMID 15143060]; RABEP1 (Y2H) [PMID 12505986, 17145710]; AP1S2 (IP) [PMID 16189514]; RAB14 [PMID 16962593]; BICD1 [PMID 17139249]; ARF1 (IP) [PMID 16189514]; ZNF512B (Y2H) [PMID 15231748]